ketoreductase  (Ketoreductase, SLINC_6892, UniProt A0A1B1MKH3)

Organism: Homo sapiens

Reactions catalysed:
	 3,5,7,9,11,13,15-Heptaoxo-hexadecanoyl-[acp] <=>  7,9,12-Octaketide intermediate 1
	 3,5,7,9,11,13,15-Heptaoxo-hexadecanoyl-[acp] <=> 7,9,12-Octaketide intermediate 1

Transport:
	 3,5,7,9,11,13,15-Heptaoxo-hexadecanoyl-[acp] [Cytoplasm] <=> 7,9,12-Octaketide intermediate 1 [Cytoplasm] + 7,9,12-Octaketide intermediate 2 [Cytoplasm] + 7,9,12-Octaketide intermediate 3 [Cytoplasm] + Octaketide bicyclic intermediate [Cytoplasm]; enzyme in Cytoplasm